Organism: Shewanella sp ANA-3
Source: RegPrecise 3
Regulator type: Transcription factor
Regulation mode: repressor
Size: 5 genes in 2 operons
Method: comparative genomics reconstruction; positions are relative to the first gene's start codon

Regulated operons:
Operon nrdA-nrdB-SO2417
  Sites: CCTCACTATCTTGTAT at -202 (score 3.7); ACACCATATCTTGTGT at -171 (score 5)
  nrdA (Shewana3_1969): Ribonucleotide reductase of class Ia (aerobic), alpha subunit (EC 1.17.4.1)
  nrdB (Shewana3_1968): Ribonucleotide reductase of class Ia (aerobic), beta subunit (EC 1.17.4.1)
  SO2417 (Shewana3_1967): Ferredoxin
Operon nrdD-nrdG
  Sites: TGCCTAGATATTGTGT at -79 (score 4.3); GCACTATATGTAGTGT at -48 (score 5)
  nrdD (Shewana3_2603): Ribonucleotide reductase of class III (anaerobic), large subunit (EC 1.17.4.2)
  nrdG (Shewana3_2602): Ribonucleotide reductase of class III (anaerobic), activating protein (EC 1.97.1.4)

Regulon: NrdR regulon
Biological process: Deoxyribonucleotide biosynthesis
Effector: Deoxyribonucleotides
Regulator family: NrdR
Regulator locus tag: Shewana3_1095
Regulog: NrdR - Shewanellaceae
